Pathway figure: Novel Strategies against Hepatocellular Carcinoma through Lipid Metabolism
Paper: Novel Strategies against Hepatocellular Carcinoma through Lipid Metabolism. Yuanyuan Yang, et al. Oncol Res. 2025;33(11). PMC12573190, F3

Caption: Metabolic pathways of sphingolipid in HCC (by Figdraw 2.0). Ceramides serve as pivotal metabolic integrators in sphingolipid biotransformation, biosynthesized through de novo pathways via SPT-CerS-DES enzymatic cascades, sphingomyelinase-mediated membrane sphingomyelin hydrolysis, or glucosylceramidase-catalyzed complex sphingolipid catabolism. SPT, Serine Palmitoyl Transferase; KSR, 3-Ketosphinganine Reductase; CerS, Ceramide Synthase; DES, Dihydroceramide Desaturase; CDase, Ceramidase; SMS, Sphingomyelin Synthase; SMPD, Sphingomyelin Phosphodiesterase; GCs, Gangliosides; S1PP, Sphingosine-1-Phosphate Phosphatase; SK, Sphingosine Kinase; S1P Lyase, Sphingosine-1-Phosphate Lyase
